Organism: Saccharomyces cerevisiae S288C
Source: CYC2008 curated catalogue

Subunits:
1. TRM11
2. TRM112

Method: Affinity Capture-Western
References: PMID 15899842

Complex: adoMet-dependent tRNA methyltransferase (Mtase) Complex